Phospholipase C gamma signaling ( CD4 T cell receptor signaling (JNK cascade) )

Organism: Homo sapiens
Source: INOH (Pathway Commons 12) P14

Evidence (PubMed): 15343367

Steps in order:

Step 1: Phosphorylation reaction
Equation: Phospholipase C gamma1 -> Phospholipase C gamma1_pY {phosphorylated}
Takes place in: plasma membrane (extrinsic to internal side of plasma membrane)
Enzyme or catalyst: Itk
Where:
  Phospholipase C gamma1: any of PLCG1, PLCG2
  Phospholipase C gamma1_pY: any of PLCG1, PLCG2
  Itk: any of ITK
Evidence (PubMed): 11752630
Leads to: step 2

Step 2: Hydrolysis
Equation: PIP2 [plasma membrane (intrinsic to internal side of plasmamembrane)] -> DAG [plasma membrane (intrinsic to internal side of plasmamembrane)] + IP3 [plasma membrane (extrinsic to internal side of plasma membrane)]
Enzyme or catalyst: Phospholipase C gamma1_pY {phosphorylated} [plasma membrane (extrinsic to internal side of plasma membrane)]
Where:
  PIP2 = 1-phosphatidyl-1D-myo-inositol 4,5-bisphosphate
  DAG = diglyceride
  IP3 = 1D-myo-inositol 1,4,5-trisphosphate
Evidence (PubMed): 15343367, 15219998
Leads to: step 3

Step 3: Binding
Equation: IP3 [plasma membrane (extrinsic to internal side of plasma membrane)] + IP3 receptor [integral component of endoplasmic reticulum membrane] + IP3 receptor [integral component of endoplasmic reticulum membrane] + IP3 receptor [integral component of endoplasmic reticulum membrane] -> IP3:IP3 receptor {form 2} [endoplasmic reticulum]
Where:
  IP3 receptor (as a complex) = complex of 4 IP3 receptor
  IP3 receptor: any of ITPR1, ITPR3
  IP3:IP3 receptor {form 2} = complex of IP3 receptor, IP3 receptor, IP3 receptor, IP3
Evidence (PubMed): 11752597, 15343367, 12461567, 11672421, 15023366
Leads to: step 4

Step 4: Translocation
Equation: calcium ion [extrinsic component of endoplasmic reticulum membrane] -> calcium ion [cytosol]
Regulated by: IP3 receptor [integral component of endoplasmic reticulum membrane]
Where:
  calcium ion = calcium(II)
Evidence (PubMed): 11752597, 15343367, 12461567, 11672421

Genes (5): ITK, ITPR1, ITPR3, PLCG1, PLCG2